MNXR180466: Prephenate Aminotransferase

Reaction: 2-oxoglutarate (MNXM1368744) + Arogenate (MNXM491599) = prephenate (MNXM737312) + L-glutamate (MNXM741173)
Not balanced or not checked.
Compounds:
- 2-oxoglutarate (MNXM1368744; chebi:16810), C5H4O5, charge -2, SMILES O=C([O-])CCC(=O)C(=O)[O-]
- Arogenate (MNXM491599; seedM:cpd29970)
- prephenate (MNXM737312; chebi:29934), C10H8O6, charge -2, SMILES O=C([O-])C(=O)C[C@]1(C(=O)[O-])C=C[C@@H](O)C=C1
- L-glutamate (MNXM741173; chebi:29985), C5H8NO4, charge -1, SMILES [NH3+][C@@H](CCC(=O)[O-])C(=O)[O-]
EC numbers: 2.6.1.57 (aromatic-amino-acid transaminase)

The same reaction in each source database:
- ModelSEED rxn33964 (Prephenate Aminotransferase; JM_Cre_312): L-Glutamate + Prephenate = 2-Oxoglutarate + Arogenate
